SynGO synapse annotation of Olfm2
Organism: Mus musculus
Type: Gene Ontology causal activity model
Rationale: Figure 4: Olfm2-KO mice Visual Evoked Potential (VEP) recording showed a significant reduction in the amplitude of the first negative wave (n1), the primary wave at the visual cortex evoked by an illuminative input to the eyes, in Olfm2-KOLacZ as compared with their WT littermates (Fig. 4A, B). Figure 6: Co-localization of Olfm2 protein with the AMPA receptor in the synaptosomal membrane fraction and its interaction with GluR2 authors conclude: "Olfm2, similar to Olfm1, interacted with the GluR2 subunit of the AMPAR complexes and Olfm2 co-segregated with the AMPA receptor subunit GluR2 and other synaptic proteins in the synaptosomal membrane fraction upon biochemical fractionation of adult mice cortex and retina. Immunoprecipitation from the synaptosomal membrane fraction of Olfm2 null mouse brain cortex using the GluR2 antibody showed reduced levels of several components of the AMPAR complex in the immunoprecipitates including Olfm1, PSD95 and CNIH2. These results suggest that heterodimers of Olfm1 and Olfm2 interact with AMPAR more efficiently than Olfm2 homodimers and that Olfm2 plays a role in the organization of the AMPA receptor complexes.". Experimental description: "Olfm2 KO (Olfm2-KO) mice were generated by deleting exons 2-6 of the Olfm2 gene."
Gene products: Olfm2

Annotated activities:
1. activity of Olfm2 [cell fractionation, direct assay, electrophysiology assay, knockout: PMID 25218043]
   part of: neurotransmitter receptor localization to postsynaptic specialization membrane (occurs in glutamatergic synapse (part of cerebral cortex)) [PMID 25218043]
2. activity of Olfm2 [cell fractionation, direct assay, electrophysiology assay, knockout: PMID 25218043]
   part of: neurotransmitter receptor localization to postsynaptic specialization membrane (occurs in glutamatergic synapse (part of retina)) [PMID 25218043]